Ras-related protein Rab-27B
KEGG ortholog K07886
Symbol: RAB27B

[Pathways]
Phagosome (map04145)
Pancreatic secretion (map04972)

[Functional classification]
KEGG Orthology (KO) > Brite Hierarchies > Protein families: genetic information processing > Membrane trafficking
KEGG Orthology (KO) > Brite Hierarchies > Protein families: signaling and cellular processes > Exosome
KEGG Orthology (KO) > Brite Hierarchies > Protein families: signaling and cellular processes > GTP-binding proteins
Membrane trafficking > Exocytosis > Small GTPases and associated proteins > Rab GTPases
Exosome > Exosomal proteins > Exosomal proteins of other body fluids (saliva and urine)
GTP-binding proteins > Small (monomeric) G-proteins > Rab Family > Rab3/27 [OT]

[Genes in model organisms]
Homo sapiens (human): RAB27B
Mus musculus (house mouse): Rab27b
Rattus norvegicus (rat): Rab27b
Danio rerio (zebrafish): rab27b

[References]
Ostrowski M et al. Rab27a and Rab27b control different steps of the exosome secretion pathway. Nat Cell Biol 12:19-30; sup pp 1-13 (2010) doi:10.1038/ncb2000
Chen X et al. Rab27b localizes to zymogen granules and regulates pancreatic acinar exocytosis. Biochem Biophys Res Commun 323:1157-62 (2004) doi:10.1016/j.bbrc.2004.08.212
